Pathway figure: Connective tissue growth factor (CTGF) stimulates the TGFBeta-Smad signalling pathway
Paper: Fell-Muir lecture: connective tissue growth factor (CCN2) – a pernicious and pleiotropic player in the development of kidney fibrosis. Roger M Mason. Int J Exp Pathol. 2013 Feb;94(1):1-16. PMC3575868, F3

Caption: Connective tissue growth factor (CTGF) stimulates the TGFβ-Smad signalling pathway. Connective tissue growth factor activation of the tropomyosin-related kinase A (TrkA) receptor induces TIEG-1, a transcriptional repressor of Smad7. Decreased Smad7, a natural repressor of TGFβ signalling, promotes increased phospho-Smad2/3, promoting transcription of Smad-responsive genes. TIEG-1, TGFβ-inducible early-response gene 1; SBE, Smad binding element.
